Enzyme: cytidine kinase
EC 2.7.1.213
Class: Transferases > Transferring phosphorus-containing groups > Phosphotransferases with an alcohol group as acceptor
Systematic name: ATP:cytidine 5'-phosphotransferase

Reaction
ATP + cytidine = ADP + CMP

Reactions in KEGG
ATP + Deoxycytidine <=> ADP + dCMP (R01666)
ATP + Uridine <=> ADP + UMP (R00964)
ATP + Cytidine <=> ADP + CMP (R00513)

Substrates
ATP; cytidine

Products
ADP; CMP

Pathways
Pyrimidine metabolism (map00240)
Metabolic pathways (map01100)

Comment
The enzyme, characterized from the archaeon Thermococcus kodakarensis, participates in a pathway for nucleoside degradation. The enzyme can also act on deoxycytidine and uridine, but unlike EC 2.7.1.48, uridine kinase, it is most active with cytidine.

Orthologs
nucleoside kinase (K22026)
cytidine kinase (K21057)

History
EC 2.7.1.213 created 2016

References
Aono R et al. A pentose bisphosphate pathway for nucleoside degradation in Archaea. Nat Chem Biol 11:355-60 (2015) PMID:25822915
